MED27: pathway-derived functional interactions
Reactome functional interaction network. Organism: Homo sapiens.

MED27 acts on and is inhibited (-) by [activation, inhibition] TGFB1, TNF, WNT1, WNT10B.
MED27 inhibits (-) and is acted on by [activation, inhibition, same reaction] CEBPA.
MED27 is acted on by [activation] AJUBA.
MED27 is acted on by [expression control] SIX5.
MED27 is functionally linked, without direction, to [same complex, same reaction, shared input] CREBBP, HELZ2, MED1, NCOA1, NCOA2, NCOA6, RXRA.
MED27 is functionally linked, without direction, to [same complex, shared input] ASH2L, CCNC, CDK8, DPY30, EP300, FAM120B, H3-3A, H3C1, H3C15, H4C1, KDM6A, KMT2D, MED10, MED12, MED13, MED14, MED16, MED17, MED20, MED23, MED24, MED30, MED31, MED4, MED6, MED7, NCOA3, NCOA4, PAGR1, PAXIP1, PPARG, PPARGC1A, PPARGC1B, RBBP5, THRAP3, WDR5.
MED27 is functionally linked, without direction, to [same complex] CDK19, MED11, MED13L, MED15, MED18, MED19, MED21, MED22, MED25, MED26, MED28, MED29, MED8, MED9.
MED27 is functionally linked, without direction, to [same reaction] CARM1, CCND3, CDK4, CEBPB, CHD9, EBF1, PPARA, SMARCD3, TBL1X, TBL1XR1, TGS1.
MED27 is functionally linked, without direction, to [shared input] FABP4, HDAC3, NCOR1, NCOR2.
MED27 is inhibited by (-) [inhibition] CDK5.